Bordbar2010_Macrophage_Metabolism (BioModels MODEL1011090001): Reactions with no subsystem (part 7 of 12)
Organism: Homo sapiens
1826 reactions.

- 0.1 Dehydrodolichol, human liver homolog + H+ + NADPH -> 0.1 Dolichol, human liver homolog + NADP+ in the cytoplasm. Dehydrodolichol reductase (liver), no gene assigned.
- 16.5 Isopentenyl diphosphate + ttc-ggdp -> 0.1 Dehydrodolichol diphosphate, human uterine homolog + 16.5 Diphosphate in the cytoplasm. Geranylgeranyltransferase (uterus), no gene assigned.
- 0.1 Dehydrodolichol diphosphate, human uterine homolog + H2O -> 0.1 Dehydrodolichol phosphate, human uterine homolog + H+ + Phosphate in the cytoplasm. Dehydrodolichol diphosphate phosphatase (uterus), no gene assigned.
- 0.1 Dehydrodolichol phosphate, human uterine homolog + H2O -> 0.1 Dehydrodolichol, human uterine homolog + Phosphate in the cytoplasm. Dehydrodolichol phosphate phosphatase (uterus), no gene assigned.
- 0.1 Dehydrodolichol, human uterine homolog + H+ + NADPH -> 0.1 Dolichol, human uterine homolog + NADP+ in the cytoplasm. Dehydrodolichol reductase (uterus), no gene assigned.
- DNA + Se-Adenosylselenomethionine -> DNA 5-methylcytosine + H+ + Se-Adenosylselenohomocysteine in the nucleus. DNA (cytosine-5-)-methyltransferase, nucleus, no gene assigned.
- S-Adenosyl-L-methionine + DNA -> S-Adenosyl-L-homocysteine + DNA 5-methylcytosine + H+ in the nucleus. DNA (cytosine-5-)-methyltransferase, nucleus (EC 2.1.1.37), no gene assigned.
- 0.1 Dolichyl beta-D-glucosyl phosphate, human liver homolog + H2O -> 0.1 Dolichol phosphate, human liver homolog + glc-D + H+ in the endoplasmic_reticulum. Dolichyl-beta-D-glucosyl-phosphate dolichylphosphohydrolase (liver), no gene assigned.
- 0.1 Dolichol phosphate, human liver homolog + H2O -> 0.1 Dolichol, human liver homolog + Phosphate in the endoplasmic_reticulum. Dolichol-phosphate phosphohydrolase, human (liver), no gene assigned.
- Carbamoyl phosphate + glc-D + H+ -> CO2 + D-Glucose 6-phosphate + Ammonium in the endoplasmic_reticulum. Carbamoyl phosphate phosphotransferase, endoplasmic reticulum, no gene assigned.
- D-Glucose 6-phosphate + NAD+ -> 6-phospho-D-glucono-1,5-lactone + H+ + NADH in the endoplasmic_reticulum. Glucose-6-phosphate dehydrogenase, endoplasmic reticulum (EC 1.1.1.363, 1.1.1.388), no gene assigned.
- D-Glucose 6-phosphate + NAD+ <-> 6-phospho-D-glucono-1,5-lactone + H+ + NADH in the endoplasmic_reticulum. G6PDH1rer, no gene assigned.
- D-Glucose 6-phosphate + NADP+ <-> 6-phospho-D-glucono-1,5-lactone + H+ + NADPH in the endoplasmic_reticulum. G6PDH2rer, no gene assigned.
- 6-phospho-D-glucono-1,5-lactone + H2O -> 6-Phospho-D-gluconate + H+ in the endoplasmic_reticulum. 6-phosphogluconolactonase, endoplasmic reticulum (EC 3.1.1.31), no gene assigned.
- 6-Phospho-D-gluconate + NADP+ -> CO2 + NADPH + ru5p-D in the endoplasmic_reticulum. Phosphogluconate dehydrogenase, endoplasmic reticulum (EC 1.1.1.351, 1.1.1.44), no gene assigned.
- D-Glucose 6-phosphate + H2O -> glc-D + Phosphate in the endoplasmic_reticulum. Glucose-6-phosphate phosphatase, edoplasmic reticular (EC 3.1.3.58, 3.1.3.9), no gene assigned.
- 0.1 Dolichyl beta-D-glucosyl phosphate, human uterine homolog + H2O -> 0.1 Dolichol phosphate, human uterine homolog + glc-D + H+ in the endoplasmic_reticulum. Dolichyl-beta-D-glucosyl-phosphate dolichylphosphohydrolase (uterus), no gene assigned.
- 0.1 Dolichol phosphate, human uterine homolog + H2O -> 0.1 Dolichol, human uterine homolog + Phosphate in the endoplasmic_reticulum. Dolichol-phosphate phosphohydrolase, human (uterus), no gene assigned.
- 0.1 Dolichyl phosphate D-mannose, human liver homolog + 0.1 (alpha-D-Mannosyl)4-beta-D-mannosyl-diacetylchitobiosyldiphosphodolichol, human liver homolog -> 0.1 Dolichol phosphate, human liver homolog + H+ + 0.1 (alpha-D-Mannosyl)5-beta-D-mannosyl-diacetylchitobiosyldiphosphodolichol, human liver homolog in the endoplasmic_reticulum. Dolichyl-phosphate-mannose-glycolipid alpha-mannosyltransferase (liver), no gene assigned.
- 0.1 Dolichyl phosphate D-mannose, human liver homolog + 0.1 (alpha-D-Mannosyl)5-beta-D-mannosyl-diacetylchitobiosyldiphosphodolichol, human liver homolog -> 0.1 Dolichol phosphate, human liver homolog + H+ + 0.1 (alpha-D-Mannosyl)6-beta-D-mannosyl-diacetylchitobiosyldiphosphodolichol, human liver homolog in the endoplasmic_reticulum. Dolichyl-phosphate-mannose-glycolipid alpha-mannosyltransferase (liver), no gene assigned.
- 0.1 Dolichyl phosphate D-mannose, human liver homolog + 0.1 (alpha-D-Mannosyl)6-beta-D-mannosyl-diacetylchitobiosyldiphosphodolichol, human liver homolog -> 0.1 Dolichol phosphate, human liver homolog + H+ + 0.1 (alpha-D-Mannosyl)7-beta-D-mannosyl-diacetylchitobiosyldiphosphodolichol, human liver homolog in the endoplasmic_reticulum. Dolichyl-phosphate-mannose-glycolipid alpha-mannosyltransferase (liver), no gene assigned.
- 0.1 Dolichyl phosphate D-mannose, human liver homolog + 0.1 (alpha-D-Mannosyl)7-beta-D-mannosyl-diacetylchitobiosyldiphosphodolichol, human liver homolog -> 0.1 Dolichol phosphate, human liver homolog + H+ + 0.1 (alpha-D-Mannosyl)8-beta-D-mannosyl-diacetylchitobiosyldiphosphodolichol, human liver homolog in the endoplasmic_reticulum. Dolichyl-phosphate-mannose-glycolipid alpha-mannosyltransferase (liver), no gene assigned.
- 0.1 Dolichyl beta-D-glucosyl phosphate, human liver homolog + 0.1 (alpha-D-Mannosyl)8-beta-D-mannosyl-diacetylchitobiosyldiphosphodolichol, human liver homolog -> 0.1 Dolichol phosphate, human liver homolog + 0.1 Alpha-D-Glucosyl-(alpha-D-mannosyl)8-beta-D-mannosyl-diacetylchitobiosyldiphosphodolichol, human liver homolog + H+ in the endoplasmic_reticulum. Dolichyl-phosphate-glucose-glycolipid alpha-glucosyltransferase (liver), no gene assigned.
- 0.1 Dolichyl beta-D-glucosyl phosphate, human liver homolog + 0.1 Alpha-D-Glucosyl-(alpha-D-mannosyl)8-beta-D-mannosyl-diacetylchitobiosyldiphosphodolichol, human liver homolog -> 0.1 Dolichol phosphate, human liver homolog + 0.1 (alpha-D-Glucosyl)2-(alpha-D-mannosyl)8-beta-D-mannosyl-diacetylchitobiosyldiphosphodolichol, human liver homolog + H+ in the endoplasmic_reticulum. Dolichyl-phosphate-glucose-glycolipid alpha-glucosyltransferase (liver), no gene assigned.
- 0.1 Dolichyl beta-D-glucosyl phosphate, human liver homolog + 0.1 (alpha-D-Glucosyl)2-(alpha-D-mannosyl)8-beta-D-mannosyl-diacetylchitobiosyldiphosphodolichol, human liver homolog -> 0.1 Dolichol phosphate, human liver homolog + 0.1 (alpha-D-Glucosyl)3-(alpha-D-mannosyl)8-beta-D-mannosyl-diacetylchitobiosyldiphosphodolichol, human liver homolog + H+ in the endoplasmic_reticulum. Dolichyl-phosphate-glucose-glycolipid alpha-glucosyltransferase (liver), no gene assigned.
- Asn-X-Ser/Thr + 0.1 (alpha-D-Glucosyl)3-(alpha-D-mannosyl)8-beta-D-mannosyl-diacetylchitobiosyldiphosphodolichol, human liver homolog -> 0.1 Dolichol diphosphate, human liver homolog + (alpha-D-Glucosyl)3-(alpha-D-mannosyl)8-beta-D-mannosyl-diacetylchitobiosyl-L-asparagine (protein) + H+ in the endoplasmic_reticulum. Dolichyl-diphosphooligosaccharide:protein-L-asparagine oligopolysaccharidotransferase (liver), no gene assigned.
- 0.1 Dolichol diphosphate, human liver homolog + H2O -> 0.1 Dolichol phosphate, human liver homolog + H+ + Phosphate in the endoplasmic_reticulum. Dolichyl-diphosphate phosphohydrolase, human (liver), no gene assigned.
- (alpha-D-Glucosyl)3-(alpha-D-mannosyl)8-beta-D-mannosyl-diacetylchitobiosyl-L-asparagine (protein) + H2O -> (alpha-D-Glucosyl)2-(alpha-D-mannosyl)8-beta-D-mannosyl-diacetylchitobiosyl-L-asparagine (protein) + glc-D in the endoplasmic_reticulum. Mannosyl-oligosaccharide glucosidase, endoplasmic reticulum, no gene assigned.
- (alpha-D-Glucosyl)2-(alpha-D-mannosyl)8-beta-D-mannosyl-diacetylchitobiosyl-L-asparagine (protein) + H2O -> (alpha-D-Glucosyl)-(alpha-D-mannosyl)8-beta-D-mannosyl-diacetylchitobiosyl-L-asparagine (protein) + glc-D in the endoplasmic_reticulum. Mannosyl-oligosaccharide glucosidase, endoplasmic reticulum, no gene assigned.
- (alpha-D-Glucosyl)-(alpha-D-mannosyl)8-beta-D-mannosyl-diacetylchitobiosyl-L-asparagine (protein) + H2O -> Glucosyl-(alpha-D-mannosyl)7-beta-D-mannosyl-diacetylchitobiosyl-L-asparagine, isoform B (protein) + D-Mannose in the endoplasmic_reticulum. Mannosidase I, endoplasmic reticulum (g1m7masnB-producing), no gene assigned.
- Glucosyl-(alpha-D-mannosyl)7-beta-D-mannosyl-diacetylchitobiosyl-L-asparagine, isoform B (protein) + H2O -> Glucosyl-(alpha-D-mannosyl)6-beta-D-mannosyl-diacetylchitobiosyl-L-asparagine (protein) + D-Mannose in the endoplasmic_reticulum. Mannosidase II, endoplasmic reticulum (g1m6masnB1-producing), no gene assigned.
- (alpha-D-Glucosyl)-(alpha-D-mannosyl)8-beta-D-mannosyl-diacetylchitobiosyl-L-asparagine (protein) + H2O -> Glucosyl-(alpha-D-mannosyl)7-beta-D-mannosyl-diacetylchitobiosyl-L-asparagine, isoform C (protein) + D-Mannose in the endoplasmic_reticulum. Mannosidase II, endoplasmic reticulum (g1m7masnC-producing), no gene assigned.
- Glucosyl-(alpha-D-mannosyl)7-beta-D-mannosyl-diacetylchitobiosyl-L-asparagine, isoform C (protein) + H2O -> Glucosyl-(alpha-D-mannosyl)6-beta-D-mannosyl-diacetylchitobiosyl-L-asparagine (protein) + D-Mannose in the endoplasmic_reticulum. Mannosidase I, endoplasmic reticulum (g1m6masnB1-producing), no gene assigned.
- (alpha-D-Glucosyl)-(alpha-D-mannosyl)8-beta-D-mannosyl-diacetylchitobiosyl-L-asparagine (protein) + H2O -> glc-D + (alpha-D-mannosyl)8-beta-D-mannosyl-diacetylchitobiosyl-L-asparagine (protein) in the endoplasmic_reticulum. Mannosyl-oligosaccharide glucosidase, endoplasmic reticulum, no gene assigned.
- H2O + (alpha-D-mannosyl)8-beta-D-mannosyl-diacetylchitobiosyl-L-asparagine (protein) -> (alpha-D-mannosyl)7-beta-D-mannosyl-diacetylchitobiosyl-L-asparagine, isoform B (protein) + D-Mannose in the endoplasmic_reticulum. Mannosyl-oligosaccharide 1,2-alpha-mannosidase, endoplasmic reticulum, no gene assigned.
- 0.1 Dolichyl phosphate D-mannose, human uterine homolog + 0.1 (alpha-D-Mannosyl)4-beta-D-mannosyl-diacetylchitobiosyldiphosphodolichol, human uterine homolog -> 0.1 Dolichol phosphate, human uterine homolog + H+ + 0.1 (alpha-D-Mannosyl)5-beta-D-mannosyl-diacetylchitobiosyldiphosphodolichol, human uterine homolog in the endoplasmic_reticulum. Dolichyl-phosphate-mannose-glycolipid alpha-mannosyltransferase (uterus), no gene assigned.
- 0.1 Dolichyl phosphate D-mannose, human uterine homolog + 0.1 (alpha-D-Mannosyl)5-beta-D-mannosyl-diacetylchitobiosyldiphosphodolichol, human uterine homolog -> 0.1 Dolichol phosphate, human uterine homolog + H+ + 0.1 (alpha-D-Mannosyl)6-beta-D-mannosyl-diacetylchitobiosyldiphosphodolichol, human uterine homolog in the endoplasmic_reticulum. Dolichyl-phosphate-mannose-glycolipid alpha-mannosyltransferase (uterus), no gene assigned.
- 0.1 Dolichyl phosphate D-mannose, human uterine homolog + 0.1 (alpha-D-Mannosyl)6-beta-D-mannosyl-diacetylchitobiosyldiphosphodolichol, human uterine homolog -> 0.1 Dolichol phosphate, human uterine homolog + H+ + 0.1 (alpha-D-Mannosyl)7-beta-D-mannosyl-diacetylchitobiosyldiphosphodolichol, human uterine homolog in the endoplasmic_reticulum. Dolichyl-phosphate-mannose-glycolipid alpha-mannosyltransferase (uterus), no gene assigned.
- 0.1 Dolichyl phosphate D-mannose, human uterine homolog + 0.1 (alpha-D-Mannosyl)7-beta-D-mannosyl-diacetylchitobiosyldiphosphodolichol, human uterine homolog -> 0.1 Dolichol phosphate, human uterine homolog + H+ + 0.1 (alpha-D-Mannosyl)8-beta-D-mannosyl-diacetylchitobiosyldiphosphodolichol, human uterine homolog in the endoplasmic_reticulum. Dolichyl-phosphate-mannose-glycolipid alpha-mannosyltransferase (uterus), no gene assigned.
- 0.1 Dolichyl beta-D-glucosyl phosphate, human uterine homolog + 0.1 (alpha-D-Mannosyl)8-beta-D-mannosyl-diacetylchitobiosyldiphosphodolichol, human uterine homolog -> 0.1 Dolichol phosphate, human uterine homolog + 0.1 Alpha-D-Glucosyl-(alpha-D-mannosyl)8-beta-D-mannosyl-diacetylchitobiosyldiphosphodolichol, human uterine homolog + H+ in the endoplasmic_reticulum. Dolichyl-phosphate-glucose-glycolipid alpha-glucosyltransferase (uterus), no gene assigned.
- 0.1 Dolichyl beta-D-glucosyl phosphate, human uterine homolog + 0.1 Alpha-D-Glucosyl-(alpha-D-mannosyl)8-beta-D-mannosyl-diacetylchitobiosyldiphosphodolichol, human uterine homolog -> 0.1 Dolichol phosphate, human uterine homolog + 0.1 (alpha-D-Glucosyl)2-(alpha-D-mannosyl)8-beta-D-mannosyl-diacetylchitobiosyldiphosphodolichol, human uterine homolog + H+ in the endoplasmic_reticulum. Dolichyl-phosphate-glucose-glycolipid alpha-glucosyltransferase (uterus), no gene assigned.
- 0.1 Dolichyl beta-D-glucosyl phosphate, human uterine homolog + 0.1 (alpha-D-Glucosyl)2-(alpha-D-mannosyl)8-beta-D-mannosyl-diacetylchitobiosyldiphosphodolichol, human uterine homolog -> 0.1 Dolichol phosphate, human uterine homolog + 0.1 (alpha-D-Glucosyl)3-(alpha-D-mannosyl)8-beta-D-mannosyl-diacetylchitobiosyldiphosphodolichol, human uterine homolog + H+ in the endoplasmic_reticulum. Dolichyl-phosphate-glucose-glycolipid alpha-glucosyltransferase (uterus), no gene assigned.
- Asn-X-Ser/Thr + 0.1 (alpha-D-Glucosyl)3-(alpha-D-mannosyl)8-beta-D-mannosyl-diacetylchitobiosyldiphosphodolichol, human uterine homolog -> 0.1 Dolichol diphosphate, human uterine homolog + (alpha-D-Glucosyl)3-(alpha-D-mannosyl)8-beta-D-mannosyl-diacetylchitobiosyl-L-asparagine (protein) + H+ in the endoplasmic_reticulum. Dolichyl-diphosphooligosaccharide:protein-L-asparagine oligopolysaccharidotransferase (uterus), no gene assigned.
- 0.1 Dolichol diphosphate, human uterine homolog + H2O -> 0.1 Dolichol phosphate, human uterine homolog + H+ + Phosphate in the endoplasmic_reticulum. Dolichyl-diphosphate phosphohydrolase, human (uterus), no gene assigned.
- 2-Deoxy-D-ribose 5-phosphate -> Acetaldehyde + Glyceraldehyde 3-phosphate in the cytoplasm. Deoxyribose-phosphate aldolase (EC 4.1.2.4), no gene assigned.
- CoA + Eicosatetranoyl carnitine -> L-Carnitine + Eicosatetranoyl coenzyme A in the mitochondrion. Carnitine transferase, no gene assigned.
- CoA + Eicosatetranoyl coenzyme A + FAD + H2O + NAD+ -> Acetyl-CoA + FADH2 + H+ + NADH + Stearidonyl coenzyme A in the mitochondrion. Beta oxidation  fatty acid, no gene assigned.
- CoA + Elaidic carnitine -> L-Carnitine + Trans-Octadec-2-enoyl-CoA in the mitochondrion. Carnitine transferase, no gene assigned.
- 5 CoA + 4 FAD + 5 H2O + 5 NAD+ + Trans-Octadec-2-enoyl-CoA -> 5 Acetyl-CoA + 4 FADH2 + 5 H+ + 5 NADH + Octanoyl-CoA (n-C8:0CoA) in the mitochondrion. Beta oxidation  fatty acid, no gene assigned.
- H2O + De-Fuc form of PA6 (w/o peptide linkage) -> N-Acetyl-D-glucosamine + De-Fuc, reducing GlcNAc removed form of PA6 (w/o peptide linkage) in the cytoplasm. Endo-beta-N-acetylglucosaminidase, no gene assigned.
- 2 H2O + De-Fuc, reducing GlcNAc removed form of PA6 (w/o peptide linkage) -> 2 N-Acetylneuraminate + De-Fuc, reducing GlcNAc removed, de-Sia form of PA6 (w/o peptide linkage) in the cytoplasm. SIAASE, no gene assigned.
- H2O + N2m2nmasn (w/o peptide linkage) -> N-Acetyl-D-glucosamine + Reducing GlcNAc removed form of n2m2nmasn (w/o peptide) in the cytoplasm. Endo-beta-N-acetylglucosaminidase, no gene assigned.
- (alpha-D-Glucosyl)-(alpha-D-mannosyl)8-beta-D-mannosyl-diacetylchitobiosyl-L-asparagine (protein) + H2O -> Glucose-1,3-mannose oligosaccharide + (alpha-D-mannosyl)7-beta-D-mannosyl-diacetylchitobiosyl-L-asparagine, isoform A (protein) in the Golgi. Endomannosidase (glc1man-producing), Golgi apparatus, no gene assigned.
- H2O + (alpha-D-mannosyl)7-beta-D-mannosyl-diacetylchitobiosyl-L-asparagine, isoform A (protein) -> (alpha-D-mannosyl)6-beta-D-mannosyl-diacetylchitobiosyl-L-asparagine (protein) + D-Mannose in the Golgi. Mannosyl-oligosaccharide 1,2-alpha-mannosidase, Golgi apparatus, no gene assigned.
- H2O + (alpha-D-mannosyl)6-beta-D-mannosyl-diacetylchitobiosyl-L-asparagine (protein) -> (alpha-D-mannosyl)5-beta-D-mannosyl-diacetylchitobiosyl-L-asparagine (protein) + D-Mannose in the Golgi. Mannosyl-oligosaccharide 1,2-alpha-mannosidase, Golgi apparatus, no gene assigned.
- H2O + (alpha-D-mannosyl)5-beta-D-mannosyl-diacetylchitobiosyl-L-asparagine (protein) -> (alpha-D-mannosyl)4-beta-D-mannosyl-diacetylchitobiosyl-L-asparagine (protein) + D-Mannose in the Golgi. Mannosyl-oligosaccharide 1,2-alpha-mannosidase, Golgi apparatus, no gene assigned.
- (alpha-D-mannosyl)4-beta-D-mannosyl-diacetylchitobiosyl-L-asparagine (protein) + UDP-N-acetyl-D-glucosamine -> H+ + (N-acetyl-D-glucosaminyl-(alpha-D-mannosyl)4-beta-D-mannosyl-diacetylchitobiosyl)-L-asparagine (protein) + UDP C9H11N2O12P2 in the Golgi. Alpha-1,3-mannosyl-glycoprotein 2-beta-N-acetylglucosaminyltransferase, no gene assigned.
- 2 H2O + (N-acetyl-D-glucosaminyl-(alpha-D-mannosyl)4-beta-D-mannosyl-diacetylchitobiosyl)-L-asparagine (protein) -> 2 D-Mannose + (N-acetyl-D-glucosaminyl-(alpha-D-mannosyl)2-beta-D-mannosyl-diacetylchitobiosyl)-L-asparagine (protein) in the Golgi. Mannosyl-oligosaccharide 1,3-1,6-alpha-mannosidase, no gene assigned.
- (N-acetyl-D-glucosaminyl-(alpha-D-mannosyl)2-beta-D-mannosyl-diacetylchitobiosyl)-L-asparagine (protein) + UDP-N-acetyl-D-glucosamine -> H+ + ((N-acetyl-D-glucosaminyl)2-(alpha-D-mannosyl)2-beta-D-mannosyl-diacetylchitobiosyl)-L-asparagine (protein) + UDP C9H11N2O12P2 in the Golgi. Alpha-1,6-mannosyl-glycoprotein 2-beta-N-acetylglucosaminyltransferase, no gene assigned.
- GDP-L-fucose + ((N-acetyl-D-glucosaminyl)2-(alpha-D-mannosyl)2-beta-D-mannosyl-diacetylchitobiosyl)-L-asparagine (protein) -> N4-{N-Acetyl-beta-D-glucosaminyl-(1,2)-alpha-D-mannosyl-(1,3)-[N-acetyl-beta-D-glucosaminyl-(1,2)-alpha-D-mannosyl-(1,6)]-beta-D-mannosyl-(1,4)-N-acetyl-beta-D-glucosaminyl-(1,4)-[alpha-L-fucosyl-(1,6)]-N-acetyl-beta-D-glucosaminyl}asparagine + GDP C10H12N5O11P2 + H+ in the Golgi. Glycoprotein 6-alpha-L-fucosyltransferase, no gene assigned.
- N4-{N-Acetyl-beta-D-glucosaminyl-(1,2)-alpha-D-mannosyl-(1,3)-[N-acetyl-beta-D-glucosaminyl-(1,2)-alpha-D-mannosyl-(1,6)]-beta-D-mannosyl-(1,4)-N-acetyl-beta-D-glucosaminyl-(1,4)-[alpha-L-fucosyl-(1,6)]-N-acetyl-beta-D-glucosaminyl}asparagine + 2 UDPgalactose -> 2 H+ + {[galactosyl-(1,4)-N-Acetyl-glucosaminyl-(1,2)-mannosyl-(1,3)-],[N-acetyl-glucosaminyl-(1,2)-mannosyl-(1,6)-]mannosyl-(1,4)-N-acetyl-glucosaminyl-(1,4)-[fucosyl-(1,6)]-N-acetyl-glucosaminyl}asparagine + 2 UDP C9H11N2O12P2 in the Golgi. Beta-N-acetylglucosaminylglycopeptide beta-1,4-galactosyltransferase, no gene assigned.
- CMP-N-acetylneuraminate + {[galactosyl-(1,4)-N-Acetyl-glucosaminyl-(1,2)-mannosyl-(1,3)-],[N-acetyl-glucosaminyl-(1,2)-mannosyl-(1,6)-]mannosyl-(1,4)-N-acetyl-glucosaminyl-(1,4)-[fucosyl-(1,6)]-N-acetyl-glucosaminyl}asparagine -> CMP C9H12N3O8P + H+ + Keratan sulfate I biosynthesis, precursor 1 in the Golgi. Beta-galactoside alpha-2,3-sialyltransferase (complex N-glycan), no gene assigned.
- Keratan sulfate I biosynthesis, precursor 1 + UDP-N-acetyl-D-glucosamine -> H+ + Keratan sulfate I biosynthesis, precursor 2 + UDP C9H11N2O12P2 in the Golgi. N-acetyllactosaminide beta-1,3-N-acetylglucosaminyltransferase, Golgi apparatus, no gene assigned.
- Keratan sulfate I biosynthesis, precursor 2 + UDPgalactose -> H+ + Keratan sulfate I biosynthesis, precursor 3 + UDP C9H11N2O12P2 in the Golgi. Beta-N-acetylglucosaminylglycopeptide beta-1,4-galactosyltransferase, Golgi, no gene assigned.
- Keratan sulfate I biosynthesis, precursor 3 + UDP-N-acetyl-D-glucosamine -> H+ + Keratan sulfate I biosynthesis, precursor 4 + UDP C9H11N2O12P2 in the Golgi. N-acetyllactosaminide beta-1,3-N-acetylglucosaminyltransferase, Golgi apparatus, no gene assigned.
- Keratan sulfate I biosynthesis, precursor 4 + 3'-Phosphoadenylyl sulfate -> H+ + Keratan sulfate I biosynthesis, precursor 5 + Adenosine 3',5'-bisphosphate in the Golgi. Galactose/N-acetylglucosamine 6-O-sulfotransferase, Golgi apparatus, no gene assigned.
- Keratan sulfate I biosynthesis, precursor 5 + UDPgalactose -> H+ + Keratan sulfate I biosynthesis, precursor 6 + UDP C9H11N2O12P2 in the Golgi. Beta-N-acetylglucosaminylglycopeptide beta-1,4-galactosyltransferase, Golgi, no gene assigned.
- Keratan sulfate I biosynthesis, precursor 6 + UDP-N-acetyl-D-glucosamine -> H+ + Keratan sulfate I biosynthesis, precursor 7 + UDP C9H11N2O12P2 in the Golgi. N-acetyllactosaminide beta-1,3-N-acetylglucosaminyltransferase, Golgi apparatus, no gene assigned.
- Keratan sulfate I biosynthesis, precursor 7 + 3'-Phosphoadenylyl sulfate -> H+ + Keratan sulfate I biosynthesis, precursor 8 + Adenosine 3',5'-bisphosphate in the Golgi. Galactose/N-acetylglucosamine 6-O-sulfotransferase, Golgi apparatus, no gene assigned.
- Keratan sulfate I biosynthesis, precursor 8 + UDPgalactose -> H+ + Keratan sulfate I biosynthesis, precursor 9 + UDP C9H11N2O12P2 in the Golgi. Beta-N-acetylglucosaminylglycopeptide beta-1,4-galactosyltransferase, Golgi, no gene assigned.
- Keratan sulfate I biosynthesis, precursor 9 + UDP-N-acetyl-D-glucosamine -> H+ + Keratan sulfate I biosynthesis, precursor 10 + UDP C9H11N2O12P2 in the Golgi. N-acetyllactosaminide beta-1,3-N-acetylglucosaminyltransferase, Golgi apparatus, no gene assigned.
- Keratan sulfate I biosynthesis, precursor 10 + 3'-Phosphoadenylyl sulfate -> H+ + Keratan sulfate I biosynthesis, precursor 11 + Adenosine 3',5'-bisphosphate in the Golgi. Galactose/N-acetylglucosamine 6-O-sulfotransferase, Golgi apparatus, no gene assigned.
- Keratan sulfate I biosynthesis, precursor 11 + UDPgalactose -> H+ + Keratan sulfate I biosynthesis, precursor 12 + UDP C9H11N2O12P2 in the Golgi. Beta-N-acetylglucosaminylglycopeptide beta-1,4-galactosyltransferase, Golgi, no gene assigned.
- Keratan sulfate I biosynthesis, precursor 12 + UDP-N-acetyl-D-glucosamine -> H+ + Keratan sulfate I biosynthesis, precursor 13 + UDP C9H11N2O12P2 in the Golgi. N-acetyllactosaminide beta-1,3-N-acetylglucosaminyltransferase, Golgi apparatus, no gene assigned.
- Keratan sulfate I biosynthesis, precursor 13 + 3'-Phosphoadenylyl sulfate -> H+ + Keratan sulfate I biosynthesis, precursor 14 + Adenosine 3',5'-bisphosphate in the Golgi. Galactose/N-acetylglucosamine 6-O-sulfotransferase, Golgi apparatus, no gene assigned.
- Keratan sulfate I biosynthesis, precursor 14 + UDPgalactose -> H+ + Keratan sulfate I biosynthesis, precursor 15 + UDP C9H11N2O12P2 in the Golgi. Beta-N-acetylglucosaminylglycopeptide beta-1,4-galactosyltransferase, Golgi, no gene assigned.
- Keratan sulfate I biosynthesis, precursor 15 + UDP-N-acetyl-D-glucosamine -> H+ + Keratan sulfate I biosynthesis, precursor 16 + UDP C9H11N2O12P2 in the Golgi. N-acetyllactosaminide beta-1,3-N-acetylglucosaminyltransferase, Golgi apparatus, no gene assigned.
- Keratan sulfate I biosynthesis, precursor 16 + 3'-Phosphoadenylyl sulfate -> H+ + Keratan sulfate I biosynthesis, precursor 17 + Adenosine 3',5'-bisphosphate in the Golgi. Galactose/N-acetylglucosamine 6-O-sulfotransferase, Golgi apparatus, no gene assigned.
- Keratan sulfate I biosynthesis, precursor 17 + UDPgalactose -> H+ + Keratan sulfate I biosynthesis, precursor 18 + UDP C9H11N2O12P2 in the Golgi. Beta-N-acetylglucosaminylglycopeptide beta-1,4-galactosyltransferase, Golgi, no gene assigned.
- Keratan sulfate I biosynthesis, precursor 18 + UDP-N-acetyl-D-glucosamine -> H+ + Keratan sulfate I biosynthesis, precursor 19 + UDP C9H11N2O12P2 in the Golgi. N-acetyllactosaminide beta-1,3-N-acetylglucosaminyltransferase, Golgi apparatus, no gene assigned.
- Keratan sulfate I biosynthesis, precursor 19 + 3'-Phosphoadenylyl sulfate -> H+ + Keratan sulfate I biosynthesis, precursor 20 + Adenosine 3',5'-bisphosphate in the Golgi. Galactose/N-acetylglucosamine 6-O-sulfotransferase, Golgi apparatus, no gene assigned.
- Keratan sulfate I biosynthesis, precursor 20 + UDPgalactose -> H+ + Keratan sulfate I biosynthesis, precursor 21 + UDP C9H11N2O12P2 in the Golgi. Beta-N-acetylglucosaminylglycopeptide beta-1,4-galactosyltransferase, Golgi, no gene assigned.
- Keratan sulfate I biosynthesis, precursor 21 + UDP-N-acetyl-D-glucosamine -> H+ + Keratan sulfate I biosynthesis, precursor 22 + UDP C9H11N2O12P2 in the Golgi. N-acetyllactosaminide beta-1,3-N-acetylglucosaminyltransferase, Golgi apparatus, no gene assigned.
- Keratan sulfate I biosynthesis, precursor 22 + 3'-Phosphoadenylyl sulfate -> H+ + Keratan sulfate I biosynthesis, precursor 23 + Adenosine 3',5'-bisphosphate in the Golgi. Galactose/N-acetylglucosamine 6-O-sulfotransferase, Golgi apparatus, no gene assigned.
- Keratan sulfate I biosynthesis, precursor 23 + UDPgalactose -> H+ + Keratan sulfate I biosynthesis, precursor 24 + UDP C9H11N2O12P2 in the Golgi. Beta-N-acetylglucosaminylglycopeptide beta-1,4-galactosyltransferase, Golgi, no gene assigned.
- Keratan sulfate I biosynthesis, precursor 24 + UDP-N-acetyl-D-glucosamine -> H+ + Keratan sulfate I biosynthesis, precursor 25 + UDP C9H11N2O12P2 in the Golgi. N-acetyllactosaminide beta-1,3-N-acetylglucosaminyltransferase, Golgi apparatus, no gene assigned.
- Keratan sulfate I biosynthesis, precursor 25 + 3'-Phosphoadenylyl sulfate -> H+ + Keratan sulfate I biosynthesis, precursor 26 + Adenosine 3',5'-bisphosphate in the Golgi. Galactose/N-acetylglucosamine 6-O-sulfotransferase, Golgi apparatus, no gene assigned.
- Keratan sulfate I biosynthesis, precursor 26 + UDPgalactose -> H+ + Keratan sulfate I biosynthesis, precursor 27 + UDP C9H11N2O12P2 in the Golgi. Beta-N-acetylglucosaminylglycopeptide beta-1,4-galactosyltransferase, Golgi, no gene assigned.
- Keratan sulfate I biosynthesis, precursor 27 + UDP-N-acetyl-D-glucosamine -> H+ + Keratan sulfate I biosynthesis, precursor 28 + UDP C9H11N2O12P2 in the Golgi. N-acetyllactosaminide beta-1,3-N-acetylglucosaminyltransferase, Golgi apparatus, no gene assigned.
- Keratan sulfate I biosynthesis, precursor 28 + 3'-Phosphoadenylyl sulfate -> H+ + Keratan sulfate I biosynthesis, precursor 29 + Adenosine 3',5'-bisphosphate in the Golgi. Galactose/N-acetylglucosamine 6-O-sulfotransferase, Golgi apparatus, no gene assigned.
- Keratan sulfate I biosynthesis, precursor 29 + UDPgalactose -> H+ + Keratan sulfate I biosynthesis, precursor 30 + UDP C9H11N2O12P2 in the Golgi. Beta-N-acetylglucosaminylglycopeptide beta-1,4-galactosyltransferase, Golgi, no gene assigned.
- Keratan sulfate I biosynthesis, precursor 30 + UDP-N-acetyl-D-glucosamine -> H+ + Keratan sulfate I biosynthesis, precursor 31 + UDP C9H11N2O12P2 in the Golgi. N-acetyllactosaminide beta-1,3-N-acetylglucosaminyltransferase, Golgi apparatus, no gene assigned.
- Keratan sulfate I biosynthesis, precursor 31 + 3'-Phosphoadenylyl sulfate -> H+ + Keratan sulfate I biosynthesis, precursor 32 + Adenosine 3',5'-bisphosphate in the Golgi. Galactose/N-acetylglucosamine 6-O-sulfotransferase, Golgi apparatus, no gene assigned.
- Keratan sulfate I biosynthesis, precursor 32 + UDPgalactose -> H+ + Keratan sulfate I biosynthesis, precursor 33 + UDP C9H11N2O12P2 in the Golgi. Beta-N-acetylglucosaminylglycopeptide beta-1,4-galactosyltransferase, Golgi, no gene assigned.
- Keratan sulfate I biosynthesis, precursor 33 + UDP-N-acetyl-D-glucosamine -> H+ + Keratan sulfate I biosynthesis, precursor 34 + UDP C9H11N2O12P2 in the Golgi. N-acetyllactosaminide beta-1,3-N-acetylglucosaminyltransferase, Golgi apparatus, no gene assigned.
- Keratan sulfate I biosynthesis, precursor 34 + 3'-Phosphoadenylyl sulfate -> H+ + Keratan sulfate I biosynthesis, precursor 35 + Adenosine 3',5'-bisphosphate in the Golgi. Galactose/N-acetylglucosamine 6-O-sulfotransferase, Golgi apparatus, no gene assigned.
- Keratan sulfate I biosynthesis, precursor 35 + UDPgalactose -> H+ + Keratan sulfate I biosynthesis, precursor 36 + UDP C9H11N2O12P2 in the Golgi. Beta-N-acetylglucosaminylglycopeptide beta-1,4-galactosyltransferase, Golgi, no gene assigned.
- Keratan sulfate I biosynthesis, precursor 36 + 3'-Phosphoadenylyl sulfate -> H+ + Keratan sulfate I + Adenosine 3',5'-bisphosphate in the Golgi. Galactose/N-acetylglucosamine 6-O-sulfotransferase, Golgi apparatus, no gene assigned.
- 2 CMP-N-acetylneuraminate + {[galactosyl-(1,4)-N-Acetyl-glucosaminyl-(1,2)-mannosyl-(1,3)-],[N-acetyl-glucosaminyl-(1,2)-mannosyl-(1,6)-]mannosyl-(1,4)-N-acetyl-glucosaminyl-(1,4)-[fucosyl-(1,6)]-N-acetyl-glucosaminyl}asparagine -> 2 CMP C9H12N3O8P + 2 H+ + PA6 in the Golgi. Beta-galactoside alpha-2,6-sialyltransferase, no gene assigned.